A compound

[Properties]
  Formula: C19H29NO4
  Exact mass: 335.2097
  Mol weight: 335.4379

[Reactions]
  Protoemetine <=> this compound (R05897)

[Pathways]
  Isoquinoline alkaloid biosynthesis (map00950)

[Classification]
  Phytochemical compounds > Alkaloids > Alkaloids derived from tyrosine > Isoquinoline alkaloids

This compound is Ankorine.
KEGG compound C09337

[Cross-references]
  CAS: 13849-54-2
  PubChem: 11528
  ChEBI: 2740
  KNApSAcK: C00001805
  3DMET: B02874
  NIKKAJI: J15.452K
